# MYC (MYC proto-oncogene, bHLH transcription factor)

Organism: Homo sapiens
Source: PhosphoSitePlus regulatory sites

Modified sites with a known effect (46):
- T58 phosphorylation: KKFELLPtPPLSPSR | domain Myc_N | function: protein degradation | process: apoptosis, induced | note: induces gilteritnib and AZD1208 induced apoptosis | PMID 38284896
- K66 sumoylation: APSEDIWkKFELLPT | domain Myc_N | function: molecular association, regulation | process: carcinogenesis, induced; cell growth, induced; transcription, induced | protein binding: JNK1 (induced) | PMID 27239040
- K67 sumoylation: PSEDIWKkFELLPTP | domain Myc_N | function: protein degradation; molecular association, regulation; ubiquitination | process: carcinogenesis, induced; cell growth, induced; transcription, induced; transcription, inhibited | protein binding: JNK1 (induced) | PMID 25895136; 27239040
- T73 phosphorylation: KKFELLPtPPLSPSR | domain Myc_N | function: protein degradation; protein stabilization; molecular association, regulation; ubiquitination; intracellular localization; protein conformation; phosphorylation | process: cell cycle regulation; carcinogenesis, induced; carcinogenesis, inhibited; cell growth, inhibited; apoptosis, induced; transcription, induced; transcription, altered; cell differentiation, altered; autophagy, induced; cell growth, induced; DNA repair, inhibited; transcription, inhibited; cell growth, altered | protein binding: FBXW7 (induced); SH2BP1 (induced); OTUD6A (induced); CDC73 (induced); GSK3B (induced); AurA (induced); PIN1 (induced); TUBA4A (disrupted); FBXW7 (disrupted) | other binding: DNA (disrupted) | PMID 10706881; 10713166; 10866684; 11018017; 11877389; 11904304; 14563837; 15103331; 15150404; 15673569; 16452238; 17634226; 18408012; 19028839; 19131971; 21441954; 21808024; 22025562; 23318434; 23716601; 24030976; 24998853; 25944903; 26687678; 27213815; 27239040; 27795300; 32895364; 33461590; 33520979; 33541412; 33627622; 34504649; 35089787; 35217790; 35619182; 36012403; 36718632; 36719686; 37400551; 37495110; 37656618; 37973789; 38321204; 8386367
- S77 phosphorylation: LLPTPPLsPSRRSGL | domain Myc_N | function: O-GlcNAc glycosylation; protein degradation; molecular association, regulation; protein stabilization; phosphorylation; activity, induced; ubiquitination; intracellular localization | process: cell cycle regulation; carcinogenesis, induced; apoptosis, altered; cell motility, induced; apoptosis, induced; transcription, induced; transcription, altered; DNA repair, induced; cell growth, induced; chromatin organization, altered; apoptosis, inhibited; cell growth, altered | protein binding: FBXW7 (induced); SH2BP1 (induced); OTUD6A (induced); CDC73 (induced); AurA (induced); PIN1 (induced); RNF4 (induced); axin 1 (induced); PPP2R5A (effect not reported); CIP2A (induced) | other binding: DNA (induced) | PMID 10551811; 11018017; 11243879; 11904304; 15103331; 15150404; 16483932; 16537924; 17634226; 18408012; 19028839; 19131971; 20140016; 21808024; 22025562; 23318434; 23716601; 25006129; 25438055; 25893300; 25944903; 26235622; 26687678; 27002159; 27213815; 27239040; 27653698; 32895364; 33013387; 33552953; 33627622; 33854232; 33928666; 34192548; 34289988; 34758313; 35039060; 35089787; 35217790; 36012403; 37408910; 37582160; 37656618; 37851572; 8386367
- S82 phosphorylation: PLSPSRRsGLCSPSY | domain Myc_N | function: protein degradation; protein stabilization; ubiquitination; phosphorylation | process: cell growth, induced; apoptosis, inhibited; transcription, induced; transcription, inhibited | PMID 22025562; 33461590; 36513627
- S86 phosphorylation: SRRSGLCsPSYVAVT | domain Myc_N | function: protein stabilization; phosphorylation | process: apoptosis, altered; carcinogenesis, inhibited; cell growth, induced; apoptosis, induced; apoptosis, inhibited; transcription, induced; transcription, inhibited | note: inhibits phosphorylation at T58 | PMID 10551811; 11243879; 24030976; 25109329; 33461590
- Y89 phosphorylation: SGLCSPSyVAVTPFS | domain Myc_N | function: intracellular localization | process: cell growth, induced | note: pY74 is localized to the cytoplasm, and is critical for maximal Myc activity in cellular transformation. | PMID 23318434
- S96 phosphorylation: YVAVTPFsLRGDNDG | domain Myc_N | process: carcinogenesis, inhibited; transcription, inhibited | PMID 24030976
- K148 acetylation: AAKLVSEkLASYQAA | domain Myc_N | function: protein stabilization; molecular association, regulation | process: carcinogenesis, induced; cell growth, induced; transcription, induced | protein binding: SCARB2 (induced) | note: K149, K158, or K323 had only a moderately increased half-life; binding of MYC to its target genes | PMID 37739936; 37852796
- K148 ubiquitylation: AAKLVSEkLASYQAA | domain Myc_N | function: protein degradation | process: transcription, inhibited | PMID 38218970
- K157 acetylation: ASYQAARkDSGSPNP | domain Myc_N | function: protein stabilization | note: K149, K158, or K323 had only a moderately increased half-life | PMID 37852796
- K158 acetylation: SGFSAAAkLVSEKLA | domain Myc_N | function: molecular association, regulation | protein binding: ZBTB17 (induced) | note: induces association with ZBTB17 on specific target promoters | PMID 16126174
- K163 sumoylation: AAKLVSEkLASYQAA | domain Myc_N | function: protein degradation; ubiquitination | process: transcription, inhibited | PMID 25895136
- K163 acetylation: AAKLVSEkLASYQAA | domain Myc_N | function: protein stabilization | process: transcription, induced | PMID 33928666
- K172 acetylation: ASYQAARkDSGSPNP | domain Myc_N | function: molecular association, regulation | protein binding: ZBTB17 (induced) | note: induces association with ZBTB17 on specific target promoters | PMID 16126174
- K172 sumoylation: ASYQAARkDSGSPNP | domain Myc_N | function: protein degradation; ubiquitination | process: transcription, inhibited | PMID 25895136
- T259 phosphorylation: PLVLHEEtPPTTSSD | domain Myc_N | function: protein degradation; molecular association, regulation; ubiquitination | protein binding: FBXW7 (induced) | PMID 35089787
- T263 phosphorylation: HEETPPTtSSDSEEE | domain Myc_N | function: protein degradation; molecular association, regulation; ubiquitination | protein binding: FBXW7 (induced) | PMID 35089787
- S267 phosphorylation: PPTTSSDsEEEQEDE | domain Myc_N | function: protein degradation; ubiquitination | note: S252 was the primary site for Myc degradation. | PMID 22025562
- K289 ubiquitylation: PSAGGHSkPPHSPLV | domain Myc_N | function: protein degradation | process: transcription, inhibited | PMID 38218970
- K290 acetylation: EKRQAPGkRSESGSP | domain Myc_N | function: molecular association, regulation | protein binding: ZBTB17 (induced) | note: induces association with ZBTB17 on specific target promoters | PMID 16126174
- S308 phosphorylation: GHSKPPHsPLVLKRC | domain Myc_N | function: protein stabilization | PMID 25006129
- R314 methylation: HSPLVLKrCHVSTHQ | domain Myc_N | function: molecular association, regulation | process: transcription, induced | protein binding: p300 (induced); MAX (induced) | note: proximity ligation assay (PLA) | PMID 28652407
- K323 ubiquitylation: RKDYPAAkRVKLDSV | domain Myc_N | function: protein degradation | process: carcinogenesis, inhibited; transcription, inhibited | PMID 35296795
- K323 acetylation: RKDYPAAkRVKLDSV | domain Myc_N | function: protein stabilization | note: K149, K158, or K323 had only a moderately increased half-life | PMID 37852796
- K332 sumoylation: AAPPSTRkDYPAAKR | domain Myc_N | function: protein degradation; ubiquitination | process: transcription, inhibited | PMID 25895136
- K332 acetylation: AAPPSTRkDYPAAKR | domain Myc_N | function: molecular association, regulation | protein binding: ZBTB17 (induced) | note: induces association with ZBTB17 on specific target promoters | PMID 16126174
- K338 acetylation: RKDYPAAkRVKLDSV | domain Myc_N | function: protein degradation; acetylation; molecular association, regulation | process: cell growth, inhibited; apoptosis, induced; transcription, induced | protein binding: ZBTB17 (induced) | note: induces CCA cell apoptosis by decreasing cMYC; induces association with ZBTB17 on specific target promoters; HDACi-mediated TRAIL induction | PMID 16126174; 27358484; 30866966
- K338 sumoylation: RKDYPAAkRVKLDSV | domain Myc_N | function: protein degradation; ubiquitination | process: transcription, inhibited | PMID 25895136
- K341 ubiquitylation: YPAAKRVkLDSVRVL | domain Myc_N | function: protein degradation; ubiquitination | note: degradation induced by FBXO32 | PMID 25944903
- K341 sumoylation: YPAAKRVkLDSVRVL | domain Myc_N | function: protein degradation; ubiquitination | process: transcription, inhibited | PMID 25895136
- T358 phosphorylation: ISNNRKCtSPRSSDT | domain Myc_N | process: carcinogenesis, inhibited; transcription, inhibited | PMID 24030976
- S359 phosphorylation: SNNRKCTsPRSSDTE | domain Myc_N | process: carcinogenesis, inhibited; transcription, inhibited | PMID 24030976
- R361 methylation: NRKCTSPrSSDTEEN | function: molecular association, regulation | process: transcription, induced | protein binding: p300 (induced); MAX (induced) | note: proximity ligation assay (PLA) | PMID 28652407
- S362 phosphorylation: RKCTSPRsSDTEENV | process: carcinogenesis, inhibited; transcription, inhibited | PMID 24030976
- S363 phosphorylation: KCTSPRSsDTEENVK | process: carcinogenesis, inhibited; transcription, inhibited | PMID 24030976
- T373 phosphorylation: EENVKRRtHNVLERQ | domain HLH | function: molecular association, regulation | process: carcinogenesis, inhibited; cell differentiation, induced; transcription, induced | protein binding: MAX (disrupted) | other binding: DNA (induced); DNA (disrupted) | note: repression of YAP/TAZ activity | PMID 22020439; 26678338
- K386 acetylation: RQRRNELkRSFFALR | domain HLH | function: molecular association, regulation | protein binding: ZBTB17 (induced) | note: induces association with ZBTB17 on specific target promoters | PMID 16126174
- S388 phosphorylation: RRNELKRsFFALRDQ | domain HLH | function: molecular association, regulation | process: carcinogenesis, inhibited; cell growth, inhibited; cell differentiation, induced; transcription, induced | protein binding: MAX (disrupted) | other binding: DNA (induced); DNA (disrupted) | note: repression of YAP/TAZ activity | PMID 22020439; 25326649; 26678338
- K404 sumoylation: PELENNEkAPKVVIL | domain HLH | function: protein degradation; ubiquitination | process: transcription, inhibited | PMID 25895136
- S405 phosphorylation: KATAYILsVQAEEQK | domain HLH | function: protein stabilization; ubiquitination | note: inhibits polyubiquitination | PMID 37596667
- K407 sumoylation: ENNEKAPkVVILKKA | domain HLH | function: protein degradation; ubiquitination | process: transcription, inhibited | PMID 25895136
- K413 sumoylation: PKVVILKkATAYILS | domain HLH | function: protein degradation; ubiquitination | process: transcription, inhibited | PMID 25895136
- T415 phosphorylation: VVILKKAtAYILSVQ | domain HLH | function: molecular association, regulation | process: carcinogenesis, inhibited; cell growth, inhibited; cell differentiation, induced; transcription, induced | protein binding: MAX (disrupted) | other binding: DNA (induced); DNA (disrupted) | note: repression of YAP/TAZ activity | PMID 22020439; 25326649; 26678338
- K445 sumoylation: RREQLKHkLEQLRNS | domain Myc-LZ | function: protein degradation; ubiquitination | process: transcription, inhibited | PMID 25895136

Protein type: DNA-binding; Nucleolus; Oncoprotein; Transcription factor
UniProt: P01106
